# Pycnodysostosis
KEGG disease H00273
Category: Inherited metabolic disorder, Lysosomal disease

Pycnodysostosis is an autosomal recessive skeletal disorder caused by deficiency of cathepsin K in the metabolism of the skeletal system, causing defects in bone resorption and bone remodeling. Pycnodysostosis is characterized by short stature, osteosclerosis, acroosteolysis, separated cranial sutures with open fontanelles, bone fragility, and loss of mandibular angle.

## Genes
CTSK (cathepsin K)

## Pathways
Toll-like receptor signaling pathway (hsa04620)
Osteoclast differentiation (hsa04380)
Lysosome (hsa04142)

## Networks
Lysosome (nt06551)

## Parent group
Lysosomal cysteine protease deficiencies
Lysosomal storage disease

## Classification
Human diseases in ICD-11 classification > 05 Endocrine, nutritional or metabolic diseases > Metabolic disorders > Inborn errors of metabolism > 5C56  Lysosomal diseases
Pathway-based classification of diseases > Cellular processes > nt06551  Lysosome

## Comment
It is suggested that cathepsin K plays an important role in the immune system.

## Cross-references
ICD-11: 5C56.Y
MeSH: D058631
OMIM: 265800

## References
Gelb BD et al. Pycnodysostosis, a lysosomal disease caused by cathepsin K deficiency. Science 273:1236-8 (1996) PMID:8703060
Goto T et al. Cathepsins in the osteoclast. J Electron Microsc (Tokyo) 52:551-8 (2003) doi:10.1093/jmicro/52.6.551
Zhao Q et al. Cathepsin K: a therapeutic target for bone diseases. Biochem Biophys Res Commun 380:721-3 (2009) doi:10.1016/j.bbrc.2009.01.139
Neufeld EF. Lysosomal storage diseases. Annu Rev Biochem 60:257-80 (1991) PMID:1883197
Asagiri M et al. Cathepsin K-dependent toll-like receptor 9 signaling revealed in experimental arthritis. Science 319:624-7 (2008) PMID:18239127 [immune system]
